Reaction: (8S)-8-amino-7-oxononanoate [side 1] = (8S)-8-amino-7-oxononanoate [side 2]
Mass and charge balanced. Transport between compartments.
Compounds:
- (8S)-8-amino-7-oxononanoate (MNXM726864; chebi:149468), C9H17NO3, charge 0, SMILES C[C@H]([NH3+])C(=O)CCCCCC(=O)[O-]

The same reaction in each source database:
- BiGG: 8-Amino-7-oxononanoate [model boundary] = 8-Amino-7-oxononanoate [extracellular]
- ModelSEED: 8-Amino-7-oxononanoate [outside] = 8-Amino-7-oxononanoate [inside]

Names: 8 Amino 7 oxononanoate exchange; KAPA transport (Peroxisomal membrane); KAPA transport; TRANS-RXNBWI-20.cx; KAPA transport (Mitochondrial membrane); TRANS-RXNBWI-21.cm

Source identifiers: BiGG EX_8aonn_e, ModelSEED rxn38788, ModelSEED rxn38789
MetaNetX MNXR142851
